3-aminosalicyl-[AntG acyl-carrier protein] (cpd48460) in ModelSEED biochemistry

formula C21H31N4O10PR2S, charge 0; SMILES *[NH2+][C@@H](COP(=O)([O-])OCC(C)(C)[C@@H](O)C(=O)NCCC(=O)NCCSC(=O)c1cccc(N)c1O)C(*)=O

MetaCyc 3-Aminosalicyl-AntG

Formed in:
- a 1,2-epoxyanthraniloyl-[AntG acyl-carrier protein] <=> H+ + 3-aminosalicyl-[AntG acyl-carrier protein] (rxn58359)
Consumed in:
- FORMYL-THF-GLU-N + 3-aminosalicyl-[AntG acyl-carrier protein] <=> THF-GLU-N + 3-formamidosalicyl-[AntG acyl-carrier protein] (rxn60323)